Glycerolipid metabolism in Arabidopsis thaliana (Mouse-ear cress)

Class: Lipid metabolism

Member: Triacylglycerol lipase 1, gene LIP1 (At2g15230), UniProt Q71DJ5, EC 3.1.1.3
  a triacylglycerol + H2O => a diacylglycerol + a fatty acid + H(+) [RHEA:12044] PMID:16226259
  1,2,3-tributanoylglycerol + H2O => dibutanoylglycerol + butanoate + H(+) [RHEA:40475] PMID:16226259
  1,2,3-trioctanoylglycerol + H2O => dioctanoylglycerol + octanoate + H(+) [RHEA:47864] PMID:16226259
  Location: Secreted
  Function: Triacylglycerol (TAG) lipase active on triolein, trioctanoin, tributyrin and 1,3-Diolein, but not on phospho- and galactolipids (PubMed:16226259). Involved but dispensable for TAG storage breakdown during seed germination (PubMed:16226259, PubMed:24989044).
  Evidence for the pathway: experimental (PMID:16226259)
